prkd1 (ZFIN:ZDB-GENE-080131-1)
Organism: Danio rerio
Type: Gene Ontology causal activity model

Annotated activities:
- prkd1 acts causally upstream of or within regulation of angiogenesis [mutant phenotype: PMID 23874489]
- prkd1 acts causally upstream of or within regulation of lymphangiogenesis [mutant phenotype: PMID 23874489]